Relations of Homo sapiens KCTD9P2 in Comparative Toxicogenomics Database, through Pathway Commons

KCTD9P2 is affected by Resveratrol [PMID 23557933].